Reaction: ATP + H2O + UTP + L-gamma-Glutamyl hydroxamate <-> ADP + Phosphate + L-Glutamate + N4-Hydroxyl-CTP (SABIO-RK)

Escherichia coli: CTP synthase (EC 6.3.4.2). Source: Alternative substrates for wild-type and L109A E. coli CTP Synthases (PMID 15511226).
  - H2O + UTP + L-gamma-Glutamyl hydroxamate + ATP => ADP + Phosphate + L-Glutamate + N4-Hydroxyl-CTP; rate law Michaelis-Menten; pH 8, 37 °C; concentration(ATP) 0.001 M, Km(L-gamma-Glutamyl hydroxamate) 0.000165 ± 1.7e-05 M, kcat 0.453 ± 0.001 s^-1, kcat/Km(L-gamma-Glutamyl hydroxamate) 2770 ± 280 M^-1 s^-1, concentration(L-gamma-Glutamyl hydroxamate) 0.0001 to 0.015 M, concentration(unknown compound) 0.028 to 0.12 mg/ml, concentration(UTP) 0.001 M
  - H2O + ATP + L-gamma-Glutamyl hydroxamate + UTP => ADP + N4-Hydroxyl-CTP + Phosphate + L-Glutamate